Organism: Homo sapiens
Source: CollecTRI2
Regulator class: candidate transcription cofactor
Content: signed links from curated resources and from text mining of abstracts (ExTRI2); counts in brackets are statements of an increase or a decrease

Activated targets (14):
- MAPK1 (mitogen-activated protein kinase 1): ExTRI2; PMID 33853759
- HBA2 (hemoglobin subunit alpha 2): ExTRI2; PMID 18629613
- RCHY1 (ring finger and CHY zinc finger domain containing 1): ExTRI2; PMID 36342357
- TNFSF10 (TNF superfamily member 10): ExTRI2; PMID 12655302
- MMP9 (matrix metallopeptidase 9): ExTRI2; PMID 29683265
- RAC1 (Rac family small GTPase 1): ExTRI2; PMID 29683265
- RACK1 (receptor for activated C kinase 1): ExTRI2; PMID 33537079
- NDUFV2 (NADH:ubiquinone oxidoreductase core subunit V2): ExTRI2; PMID 37451140
- CASP8 (caspase 8): ExTRI2; PMID 12655302
- MAP1LC3A (microtubule associated protein 1 light chain 3 alpha): ExTRI2; PMID 29960207
- PTPN6 (protein tyrosine phosphatase non-receptor type 6): ExTRI2; PMID 29097680
- CPT1B (carnitine palmitoyltransferase 1B): ExTRI2; PMID 32165613
- PHB1 (prohibitin 1): ExTRI2; PMID 36706677
- HAX1 (HCLS1 associated protein X-1): ExTRI2; PMID 17008324

Repressed targets (20):
- AKT2 (AKT serine/threonine kinase 2): ExTRI2 (0 up, 3 down); PMID 29207197
- AR (androgen receptor): ExTRI2; PMID 29956684
- ARNT (aryl hydrocarbon receptor nuclear translocator): TRRUST; PMID 21256954
- BTG2 (BTG anti-proliferation factor 2): ExTRI2, TRRUST (0 up, 5 down); PMID 19117054
- CCNB1 (cyclin B1): ExTRI2 (1 up, 2 down); PMID 36681363, 29500418
- CDC25C (cell division cycle 25C): ExTRI2 (1 up, 2 down); PMID 36681363, 29500418
- CDKN1A (cyclin dependent kinase inhibitor 1A): ExTRI2 (3 up, 6 down); PMID 29307834, 34862308, 36342357, 35988448
- ESR1 (estrogen receptor 1): ExTRI2 (0 up, 10 down); PMID 10960470, 12878603, 26049107, 26052702, 19496786
- HLA-G (major histocompatibility complex, class I, G): ExTRI2 (1 up, 1 down); PMID 37658178
- MIR34A (microRNA 34a): ExTRI2 (0 up, 2 down); PMID 31349837, 27077950
- MLIP (muscular LMNA interacting protein): ExTRI2; PMID 34862308
- NUP62 (nucleoporin 62): ExTRI2; PMID 32320388
- PLCD1 (phospholipase C delta 1): ExTRI2; PMID 20530480
- PLK1 (polo like kinase 1): ExTRI2 (1 up, 2 down); PMID 36681363, 29500418
- PRKCG (protein kinase C gamma): ExTRI2; PMID 9576922
- RNF182 (ring finger protein 182): ExTRI2 (0 up, 4 down); PMID 36686776
- TP53 (tumor protein p53): ExTRI2; PMID 36342357
- TRPM6 (transient receptor potential cation channel subfamily M member 6): ExTRI2 (0 up, 3 down); PMID 19329436
- TYMS (thymidylate synthetase): ExTRI2 (2 up, 1 down); PMID 33652782
- WEE1 (WEE1 G2 checkpoint kinase): ExTRI2 (1 up, 2 down); PMID 36681363, 29500418

Targets with no sign in the literature, given a positive sign by the database's default rules (12):
- MECOM (MDS1 and EVI1 complex locus): ExTRI2; PMID 34974290
- OMA1 (OMA1 zinc metallopeptidase): ExTRI2; PMID 30714136
- NDUFS1 (NADH:ubiquinone oxidoreductase core subunit S1): ExTRI2; PMID 36658121
- APP (amyloid beta precursor protein): ExTRI2; PMID 8163989
- RSU1 (Ras suppressor protein 1): ExTRI2; PMID 33853759
- CDK1 (cyclin dependent kinase 1): ExTRI2; PMID 29500418
- OPA1 (OPA1 mitochondrial dynamin like GTPase): ExTRI2; PMID 30714136
- SEMA4D (semaphorin 4D): ExTRI2; PMID 26629156
- PRKCA (protein kinase C alpha): ExTRI2; PMID 9576922
- AREG (amphiregulin): ExTRI2; PMID 35732465
- HES1 (hes family bHLH transcription factor 1): ExTRI2; PMID 29523683
- MYOG (myogenin): ExTRI2; PMID 31165762

Regulator: PHB2 (prohibitin 2)
